RHEA:63896: aspulvinone E + hnu = isoaspulvinone E

Left side:
- aspulvinone E [aspulvinone E(1−)]: CHEBI:58240; formula C17H11O5, charge -1; SMILES O=C1O/C(=C\c2ccc(O)cc2)C([O-])=C1c1ccc(O)cc1
- hnu [photon]: CHEBI:30212
Right side:
- isoaspulvinone E [isoaspulvinone E(1−)]: CHEBI:149620; formula C17H11O5, charge -1; SMILES O=C1O/C(=C/c2ccc(O)cc2)C([O-])=C1c1ccc(O)cc1
Reaction SMILES (left to right): O=C1O/C(=C\C2=CC=C(O)C=C2)C([O-])=C1C1=CC=C(O)C=C1>>O=C1O/C(=C/C2=CC=C(O)C=C2)C([O-])=C1C1=CC=C(O)C=C1
Status: approved, chemically balanced.
Comment: The reaction can occur spontaneously.

Literature: PMID:29305695, PMID:27133313
